Relations of Homo sapiens FKBP5 in PhosphoSitePlus, through Pathway Commons

FKBP5 has its phosphorylation controlled by SRMS [PMID 17360941, 34077419].